Gerometabolites
Gerometabolites. Javier A Menendez, et al. Cell Cycle. 2014 Mar 1;13(5):699-709. PMC3979906, F3

Figure 3. Gero-oncometabolite mitochondrial retrograde-like signaling: A new candidate signaling pathway linking aging with cancer. Mitochondrial retrograde signaling is a pathway of communication from mitochondria to the nucleus under normal and pathophysiological conditions. It involves multiple factors that sense and transmit mitochondrial signals to effect changes in nuclear gene expression; these changes lead to a reconfiguration of metabolism to accommodate cells to defects in mitochondria. Although during aging there is a specific loss of mitochondrial, but not nuclear, encoded OXPHOS subunits, the pseudohypoxic state that disrupts the PGC1-α/β-independent nuclear–mitochondrial communication can contributes not only to the decline in mitochondrial function with age, but can also mediate an undesirable trade-off between Warburg reprogramming and oncometabolites production in normal cells. Glutamine-derived α-ketoglutarate is reductively carboxylated by the NADPH-linked mitochondrial IDH2 to form isocitrate, which can then be isomerized to citrate. However, the increased IDH2-dependent carboxylation of glutamine-derived α-ketoglutarate in hypoxia has been associated with a concomitant increased synthesis of 2-hydroxyglutarate (2HG) in cells with wild-type IDH1 and IDH2. Moreover, reprogramming of metabolism by HIF1α in the absence of hypoxia is sufficient to induce reductive activity on α-ketoglutarate that is uncoupled from carboxylation, thus producing the oncometabolite 2HG. This hypothetical scenario offers a plausible connection between gerometabolites-induced pseudohypoxia and oncometabolites-induced block in differentiation to promote tumorigenesis, likely through epigenetic mechanisms.

Automatic matches of the figure's words to Homo sapiens gene names (unchecked): IDH2, SCNN1D
